Pathway: agmatine biosynthesis
Organism: Shigella flexneri serotype 5b (strain 8401)

Class: Amine and polyamine biosynthesis

Sub-pathway: agmatine from L-arginine
Step 1 of 1: Biosynthetic arginine decarboxylase, gene speA (SFV_2993), UniProt Q0T0V3, EC 4.1.1.19
  L-arginine + H(+) = agmatine + CO2 [RHEA:17641]
  Cofactors: Mg(2+), pyridoxal 5'-phosphate
  Evidence for the pathway: by sequence model
